SMARCE1
Organism: Homo sapiens

Complexes listed under this subunit:
SMARCA2/BRM-BAF57-MECP2 complex: SMARCA2, MECP2, SMARCE1 [Compleat; PMID 15696166]
HT_DM_Cluster74: SLC25A20, NAA16, SMARCE1, NAA15, NAA50, HYPK [Compleat; PMID 22036573]